# protein N6-methyl-L-lysine:acceptor oxidoreductase (demethylating)
KEGG reaction R12464

## Equation
Protein N6-methyl-L-lysine + Acceptor + H2O <=> Protein lysine + Formaldehyde + Reduced acceptor

## Compounds
* H2O (C00001, H2O)
* Acceptor (C00028)
* Reduced acceptor (C00030)
* Formaldehyde (C00067, CH2O)
* Protein lysine (C02188, C7H13N3O2R2)
* Protein N6-methyl-L-lysine (C05544, C8H15N3O2R2)

## Substrate-product pairs
* Protein lysine / Protein N6-methyl-L-lysine (RC00060)

## Enzymes
* [histone H3]-N6,N6-dimethyl-L-lysine4 FAD-dependent demethylase (EC 1.14.99.66)

## Comment
* the second step of two-step reaction (see R12462, R12463+R12464)

## Cross-references
* RHEA: 59271
